Pathway figure: Top Kegg pathways enriched with aDMCs identified by the FatiGO analysis
Paper: An epigenetic map of age-associated autosomal loci in northern European families at high risk for the metabolic syndrome. Omar Ali, et al. Clin Epigenetics. 2015;7(1):12. PMC4372177, F5
Text mining of the figure suggests these Homo sapiens genes: EDA, HES1, NEDE, INS, CAD, CPE, CD4, HNF1A, FOXA3, IFNG

Caption: Top Kegg pathways enriched with aDMCs identified by the FatiGO analysis. (A) The MODY pathway with identified genes of aDMCs and age-associated DNA methylation sites. Genes found with age-associated sites are shown with a blue background, while genes within an aDMC are shown with a green background. (B) The Hedgehog signaling pathway with identified aDMCs and age-associated DNA methylation sites. Genes found with age-associated sites are shown with a blue background, while genes within an aDMC are shown with a green background. (C) Type 1 diabetes pathway with identified aDMCs and age-associated DNA methylation sites.
